Relations of Homo sapiens MAST3 in HumanCyc, through Pathway Commons
Pathway Commons derived these pairs by rule from the database's reactions. Any PMIDs belong to those reactions, and may not test the pair.

MAST3 catalyses a step that follows the step catalysed by OGA [PMID 11788610].